alternariol biosynthetic gene cluster (FunBGCs FBGC00331)

Organism: Parastagonospora nodorum SN15
Core enzymes: NR-PKS

Genes, in cluster order
- SnPKS19 (SNOG_15829; XP_001805964.1): polyketide synthase SnPKS19

References: PMID 26025896, doi:10.1128/AEM.00278-15